Drug: Gusperimus trihydrochloride (USAN)
KEGG drug D01566
Also called: Gusperimus hydrochloride (JAN); Spanidin (TN)

## Properties
Formula: C17H37N7O3. 3HCl
Exact mass: 495.2258
Mol weight: 496.90

## Efficacy
Immunosuppressant

## Classification
Anatomical Therapeutic Chemical (ATC) classification > L ANTINEOPLASTIC AND IMMUNOMODULATING AGENTS > L04 IMMUNOSUPPRESSANTS > L04A IMMUNOSUPPRESSANTS > L04AA Selective immunosuppressants > L04AA19 Gusperimus
Therapeutic category of drugs in Japan > 3  Agents affecting metabolism > 39  Other agents affecting metabolism > 399  Miscellaneous > 3999  Others

## Comment
Spergualin analog
Therapeutic category: 3999
ATC code: L04AA19
Chemical structure group: DG00740
Product (DG00740): D01566<JP>

## Cross-references
CAS: 85468-01-5
PubChem: 7848629
LigandBox: D01566
NIKKAJI: J1.927.958H
